Organism: Rickettsia prowazekii (strain Madrid E)

Member: S-adenosylmethionine:tRNA ribosyltransferase-isomerase, gene queA (RP213), UniProt Q9ZDV6, EC 2.4.99.17
  7-aminomethyl-7-carbaguanosine(34) in tRNA + S-adenosyl-L-methionine = epoxyqueuosine(34) in tRNA + adenine + L-methionine + 2 H(+) [RHEA:32155]
  Location: Cytoplasm
  Evidence for the pathway: by sequence model
Member: NADPH-dependent 7-cyano-7-deazaguanine reductase, gene queF (RP072), UniProt Q9ZE74, EC 1.7.1.13
  7-aminomethyl-7-carbaguanine + 2 NADP(+) = 7-cyano-7-carbaguanine + 2 NADPH + 3 H(+) [RHEA:13409]
  Location: Cytoplasm
  Evidence for the pathway: by sequence model
Member: Queuine tRNA-ribosyltransferase, gene tgt (RP721), UniProt Q9ZCK8, EC 2.4.2.29
  7-aminomethyl-7-carbaguanine + guanosine(34) in tRNA = 7-aminomethyl-7-carbaguanosine(34) in tRNA + guanine [RHEA:24104]
  Cofactors: Zn(2+)
  Function: Catalyzes the base-exchange of a guanine (G) residue with the queuine precursor 7-aminomethyl-7-deazaguanine (PreQ1) at position 34 (anticodon wobble position) in tRNAs with GU(N) anticodons (tRNA-Asp, -Asn, -His and -Tyr). Catalysis occurs through a double-displacement mechanism. The nucleophile active site attacks the C1' of nucleotide 34 to detach the guanine base from the RNA, forming a covalent enzyme-RNA intermediate. The proton acceptor active site deprotonates the incoming PreQ1, allowing a nucleophilic attack on the C1' of the ribose to form the product. After dissociation, two additional enzymatic reactions on the tRNA convert PreQ1 to queuine (Q), resulting in the hypermodified nucleoside queuosine (7-(((4,5-cis-dihydroxy-2-cyclopenten-1-yl)amino)methyl)-7-deazaguanosine).
  Evidence for the pathway: by sequence model

Pathway: tRNA-queuosine biosynthesis (trna modification) in Rickettsia prowazekii (strain Madrid E).
